Protoheme biosynthesis in Brucella melitensis biotype 2 (strain ATCC 23457)

Class: Porphyrin-containing compound metabolism

Sub-pathway: protoheme from protoporphyrin-IX
Step 1 of 1: Ferrochelatase, gene hemH (BMEA_B0080), UniProt C0RK28, EC 4.98.1.1
  heme b + 2 H(+) = protoporphyrin IX + Fe(2+) [RHEA:22584]
  Location: Cytoplasm
  Function: Catalyzes the ferrous insertion into protoporphyrin IX.
  Evidence for the pathway: by sequence model
